Organism: Mus musculus
Source: iPTMnet
Note: the organism is that of the substrates

Substrates (phosphorylation sites) (1):
- Msn (moesin): T558 (UniProt); PMID 9456324

Enzyme: STK10
